OR7G1 (olfactory receptor, family 7, subfamily G, member 1)
Signalling relations curated in SPIKE. Organism: Homo sapiens.

Member of: Olfactory receptors-F7 (family)